Glycosphingolipid biosynthesis, ganglio series, LacCer => GT3
KEGG module M00069
Class: Pathway modules > Glycan metabolism > Glycan biosynthesis

Reaction steps:
Step 1: Lactosylceramide => GM3. CMP-N-acetylneuraminate + Lactosylceramide <=> CMP + GM3 (R05937, EC 2.4.3.9); catalysed by lactosylceramide alpha-2,3-sialyltransferase (sialyltransferase 9) (ST3GAL5, K03370). Genes: human ST3GAL5.
Step 2: GM3 => GD3. CMP-N-acetylneuraminate + GM3 <=> CMP + GD3 (R05940, EC 2.4.3.8); catalysed by alpha-N-acetylneuraminate alpha-2,8-sialyltransferase (sialyltransferase 8A) (ST8SIA1, K03371). Genes: human ST8SIA1.
Step 3: GD3 => GT3. CMP-N-acetylneuraminate + GD3 <=> CMP + GT3 (R05947, EC 2.4.3.8); catalysed by alpha-N-acetyl-neuraminate alpha-2,8-sialyltransferase (sialyltransferase 8E) (ST8SIA5, K03369), alpha-N-acetylneuraminate alpha-2,8-sialyltransferase (sialyltransferase 8A) (ST8SIA1, K03371). Genes: human ST8SIA5, ST8SIA1.

Required orthologs, block by block:
Step 1: lactosylceramide alpha-2,3-sialyltransferase (sialyltransferase 9) (ST3GAL5, K03370)
Step 2: alpha-N-acetylneuraminate alpha-2,8-sialyltransferase (sialyltransferase 8A) (ST8SIA1, K03371) or alpha-N-acetyl-neuraminate alpha-2,8-sialyltransferase (sialyltransferase 8E) (ST8SIA5, K03369)

Logical definition:
K03370 (K03371,K03369)

Pathways:
Glycosphingolipid biosynthesis - ganglio series (map00604)
Metabolic pathways (map01100)
